Valine, leucine and isoleucine biosynthesis

ModelSEED model template for fungi. Each reaction is followed by the functional roles that bring it into a model.

NADH + CO2 + 2-Oxobutyrate <=> NAD + D-erythro-3-Methylmalate (rxn00735; conditional)
  requires: 3-isopropylmalate dehydrogenase (EC 1.1.1.85)
H2O + Citraconate <=> D-erythro-3-Methylmalate (rxn02751; conditional)
H2O + Acetyl-CoA + 3-Methyl-2-oxobutanoate => CoA + H+ + 2-Isopropylmalate (rxn00902; conditional)
  requires: 2-isopropylmalate synthase (EC 2.3.3.13)
H2O + Pyruvate + Acetyl-CoA <=> CoA + H+ + D-Citramalate (rxn05109; conditional)
D-Citramalate <=> H2O + Citraconate (rxn02749; conditional)
Pyruvate + L-Valine <=> L-Alanine + 3-Methyl-2-oxobutanoate (rxn00904; conditional)
  requires: Valine--pyruvate aminotransferase (EC 2.6.1.66)
H2O + NAD + L-Isoleucine <=> NADH + NH3 + H+ + 3MOP (rxn01573; conditional)
  requires: Leucine dehydrogenase (EC 1.4.1.9)
2-Isopropylmalate <=> H2O + 2-Isopropylmaleate (rxn02789; conditional)
  requires: 3-isopropylmalate dehydratase small subunit (EC 4.2.1.33) OR 3-isopropylmalate dehydratase large subunit (EC 4.2.1.33) OR (3-isopropylmalate dehydratase small subunit (EC 4.2.1.33) AND 3-isopropylmalate dehydratase large subunit (EC 4.2.1.33)) OR 3-isopropylmalate dehydratase (EC 4.2.1.33)
3-Isopropylmalate <=> H2O + 2-Isopropylmaleate (rxn02811; conditional)
  requires: 3-isopropylmalate dehydratase small subunit (EC 4.2.1.33) OR 3-isopropylmalate dehydratase large subunit (EC 4.2.1.33) OR (3-isopropylmalate dehydratase small subunit (EC 4.2.1.33) AND 3-isopropylmalate dehydratase large subunit (EC 4.2.1.33)) OR 3-isopropylmalate dehydratase (EC 4.2.1.33)
NAD + 3-Isopropylmalate <=> NADH + H+ + 2-isopropyl-3-oxosuccinate (rxn03062; conditional)
  requires: 3-isopropylmalate dehydrogenase (EC 1.1.1.85)
H+ + 2-isopropyl-3-oxosuccinate => CO2 + 4MOP (rxn01208; conditional)
NADP + 2,3-Dihydroxy-isovalerate <=> NADPH + H+ + 2-Oxo-3-hydroxyisovalerate (rxn03068; conditional)
  requires: Ketol-acid reductoisomerase (EC 1.1.1.86) OR ketol-acid reductoisomerase (EC 1.1.1.86)
NADP + 2,3-Dihydroxy-3-methylvalerate <=> NADPH + H+ + (R)-3-Hydroxy-3-methyl-2-oxopentanoate (rxn03435; conditional)
  requires: Ketol-acid reductoisomerase (EC 1.1.1.86) OR ketol-acid reductoisomerase (EC 1.1.1.86)
2-Aceto-2-hydroxybutanoate <=> (R)-3-Hydroxy-3-methyl-2-oxopentanoate (rxn03436; conditional)
  requires: Ketol-acid reductoisomerase (EC 1.1.1.86) OR ketol-acid reductoisomerase (EC 1.1.1.86)
2,3-Dihydroxy-3-methylvalerate => H2O + 3MOP (rxn03437; conditional)
  requires: Dihydroxy-acid dehydratase (EC 4.2.1.9)
Pyruvate + H+ + 2-Oxobutyrate <=> CO2 + 2-Aceto-2-hydroxybutanoate (rxn08043; conditional)
  requires: acetolactate synthase (EC 2.2.1.6)